Protein: EZR (ezrin)
Species: Homo sapiens
Database: PhosphoSitePlus regulatory sites
Protein type: Cytoskeletal; Motility/polarity/chemotaxis
UniProt: P15311

Modified sites with a known effect (6):
- S66 phosphorylation: LKLDKKVsAQEVRKE | domain FERM_N | function: molecular association, regulation; intracellular localization; protein conformation; phosphorylation | process: exocytosis, induced; apoptosis, inhibited; cytoskeletal reorganization | protein binding: STX3 (induced); DDEFL1 (induced) | note: important for cell secretion | PMID 12840026; 16438931; 25301939; 26010871; 26405038; 28808054
- Y146 phosphorylation: KEVHKSGyLSSERLI | domain FERM_M | function: molecular association, regulation; intracellular localization; phosphorylation | process: carcinogenesis, induced; cell motility, induced; cell motility, altered; cytoskeletal reorganization; cell adhesion, altered; cell growth, altered | protein binding: EGFR (induced) | PMID 15647376; 24385580; 26936397; 37328063; 9230083
- Y191 phosphorylation: KDNAMLEyLKIAQDL | domain FERM_M | function: molecular association, regulation; phosphorylation | protein binding: Src (induced) | PMID 15647376
- Y354 phosphorylation: LMLRLQDyEEKTKKA | domain ERM_helical | function: activity, induced; molecular association, regulation; intracellular localization | process: cell motility, altered; cytoskeletal reorganization | protein binding: PIK3R1 (induced) | PMID 10377409; 16873375; 24385580; 9230083
- Y478 phosphorylation: PPPPPPVyEPVSYHV | function: molecular association, regulation; intracellular localization; phosphorylation | process: carcinogenesis, induced; cell motility, induced; cell motility, inhibited; cell adhesion, inhibited; signaling pathway regulation; cell growth, induced; cell motility, altered; cytoskeletal reorganization | protein binding: WWOX (induced); Fes (induced); KCTD15 (induced) | PMID 15623525; 16438931; 18046454; 21666723; 25231728; 27435765; 34375550
- T567 phosphorylation: QGRDKYKtLRQIRQG | domain ERM_C | function: activity, induced; molecular association, regulation; intracellular localization; activity, inhibited; protein conformation; phosphorylation | process: cell cycle regulation; carcinogenesis, induced; cell growth, inhibited; cell motility, induced; cell adhesion, induced; signaling pathway regulation; cell differentiation, altered; exocytosis, induced; cell motility, altered; cytoskeletal reorganization; cell adhesion, altered | protein binding: Ezrin (disrupted); Moesin (disrupted); ACTA1 (induced) | PMID 10893267; 10970850; 14993232; 15531580; 15843435; 16144865; 16873375; 17553936; 18725408; 19386264; 21818323; 21864676; 21979959; 24379416; 24413175; 25375189; 25799996; 26042733; 26405038; 31409639; 31936668; 33583073; 33836044; 34493594; 34540823; 35325754; 35482006; 36899847
